MNXR116438: 3-hydroxyacyl-[acyl-carrier-protein] dehydratase

Reaction: a (3R,7Z)-3-hydroxytetradec-7-enoyl-[acp] = a (2E,7Z)-tetradeca-2,7-dienoyl-[acp] + H2O
Mass and charge balanced.
Compounds:
- a (3R,7Z)-3-hydroxytetradec-7-enoyl-[acp] (MNXM10017; metacycM:3-hydroxy-cis-D7-tetraecenoyl-ACPs), C28H49N3O10PS*2, charge -1, SMILES [*]N[C@@H](COP(=O)([O-])OCC(C)(C)[C@@H](O)C(=O)NCCC(=O)NCCSC(=O)C[C@H](O)CCC/C=C\CCCCCC)C([*])=O
- a (2E,7Z)-tetradeca-2,7-dienoyl-[acp] (MNXM744053; metacycM:Trans-D2-cis-D7-tetradecenoyl-ACPs), C28H47N3O9PS*2, charge -1, SMILES [*]N[C@@H](COP(=O)([O-])OCC(C)(C)[C@@H](O)C(=O)NCCC(=O)NCCSC(=O)/C=C/CCC/C=C\CCCCCC)C([*])=O
- H2O (WATER; mnx:WATER), H2O, charge 0, SMILES [H]O[H]
EC numbers: 4.2.1.59 (3-hydroxyacyl-[acyl-carrier-protein] dehydratase)

The same reaction in each source database:
- MetaCyc RXN-10656: a (3R,7Z)-3-hydroxytetradec-7-enoyl-[acp] => a (2E,7Z)-tetradeca-2,7-dienoyl-[acp] + H2O
- ModelSEED rxn41055: H+ + 3-hydroxy-cis-D7-tetraecenoyl-ACPs = H2O + Trans-D2-cis-D7-tetradecenoyl-ACPs
